trans-Oct-2-enoyl-[acp]
KEGG compound C05751
Also called: trans-Oct-2-enoyl-[acyl-carrier protein]; Oct-2-enoyl-[acyl-carrier protein]; 2-Octenoyl-[acyl-carrier protein]; (2E)-Octenoyl-[acp]

Properties
Formula: C8H13OSR

Reactions
(3R)-3-Hydroxyoctanoyl-[acyl-carrier protein] <=> trans-Oct-2-enoyl-[acp] + H2O (R04537, EC 2.3.1.85, 2.3.1.86)
Octanoyl-[acp] + NAD+ <=> trans-Oct-2-enoyl-[acp] + NADH + H+ (R04958, EC 1.3.1.9, 2.3.1.-)
Octanoyl-[acp] + NADP+ <=> trans-Oct-2-enoyl-[acp] + NADPH + H+ (R04959, EC 1.3.1.10, 1.3.1.104)

Pathways
Fatty acid biosynthesis (map00061)
Metabolic pathways (map01100)
Fatty acid metabolism (map01212)

Modules
Fatty acid biosynthesis, elongation (M00083)

Classification
Lipids > FA  Fatty acyls > FA07 Fatty esters > FA0706 Fatty acyl ACPs

Comment
Generic compound in reaction hierarchy

Cross-references
PubChem: 8046
LIPIDMAPS: LMFA07060009
